Apoptotic signalling pathway
TNF‐α–induced p53 activation induces apoptosis in neurological injury. Xuefei Shao, et al. J Cell Mol Med. 2020 Jun;24(12):6796-6803. PMC7299703, F8

Apoptotic signalling pathway. TNF‐α and p53 involve into the same path in the apoptotic signalling pathway, which is labelled with red lines

Text mining of the figure suggests these Homo sapiens genes: CAD, APP, BAD, FAP
Text mining of the figure suggests these Mus musculus genes: te, Ie, mc, Cad, thf, App, Bad, Fap
